Pathway figure: Therapeutic Destruction of Insulin Receptor Substrates for Cancer Treatment
Paper: Therapeutic Destruction of Insulin Receptor Substrates for Cancer Treatment. Hadas Reuveni, et al. Cancer Res. ;73(14):4383-4394. PMC4391644, Figure 5
Candidate Homo sapiens genes, from OCR of the figure and alias matching: SHC1, IGF1R, SHC2, AKT1, MAPK3, MAPK1, SHC3, IRS4, IRS2, IRS1, SHC4

Caption: In human melanoma A375 cells, where B-RAF is constitutively active, IGF1R signals mainly through the IRS1/2-PKB axis, inducing cellular survival and proliferation. NT157 binds to an allosteric site on IGF1R and induces a conformational change, leading to the dissociation of IRS1/2 from the receptor (I). This allows the receptor to interact more strongly with the adaptor protein Shc, and leads to the activation of C-RAF and to enhanced signaling to ERKMAPK. In the next step, cytoplasmic IRS1/2 undergoes extensive Ser-phosphorylation, which is mediated by the ERKMAPKpathway (II). Ser-phosphorylated IRS1/2 is targeted for degradation by the proteasome (III), and IGF1R signaling becomes severely impaired. Thus, NT157 leads to long-lasting IGF1R inhibition, cancer cell apoptosis, and potent anti-tumor effects.
